SERPINB6 (serpin peptidase inhibitor, clade B (ovalbumin), member 6)
Signalling relations curated in SPIKE. Organism: Homo sapiens.

- Interacts with: PLAU (IP) [PMID 16189514]; PROC (IP) [PMID 16189514]; KLK2 (IP) [PMID 16189514]